Candidate Homo sapiens genes, from OCR of the figure and alias matching: MAPK11, SLC31A1, EBF2, MAP2K5, MAPK9, EBF1, MAPK8, ACSL4, MAPK12, MAPK3, MAPK10, MAP2K4, MAP2K1, ACACA, MAP2K3, MKS1, MAPK13, KLK15, MAPK1, MAPK14, MAP3K1, ACACB, TSTD1, MAP2K7, MECR, MAP2K6

Caption: Visual representation of the JA/SA/ET biosynthesis and signaling pathways. Dark green boxes, MAPK kinases leading from flagellin to defense genes; red boxes, genes within the SA biosynthesis pathway; purple boxes, MAPK kinases leading to repression of SA and induction of JA defense genes; yellow boxes, genes involved in JA biosynthesis; light blue boxes, genes involved in ET biosynthesis; pink boxes, genes involved in ET signaling.
Paper: Prospecting for Genes involved in transcriptional regulation of plant defenses, a bioinformatics approach. Marcel C van Verk, et al. BMC Plant Biol. 2011;11:88-88. PMC3125348, Figure 2
Pathway figure: Visual representation of the JA/SA/ET biosynthesis and signaling pathways
